# SLC14 family of facilitative urea transporters
Class: transporter

Members:
Erythrocyte urea transporter: SLC14A1 (solute carrier family 14 member 1 (Kidd blood group))
Kidney urea transporter: SLC14A2 (solute carrier family 14 member 2)